Regulon: Lysine regulon
Species: Vibrio harveyi ATCC BAA-1116
Database: RegPrecise 3
Biological process: Lysine biosynthesis
Effector: Lysine
Regulator family: RF00168
Regulog: Lysine - Vibrionales
Regulator type: RNA regulatory element
Size: 2 genes in 2 operons
Method: comparative genomics reconstruction; positions are relative to the first gene's start codon

Regulated operons:
Operon lysC
  Element: TATGCAGAAGAGGAG... at -301 (score 77.4)
  lysC (VIBHAR_03711): Aspartokinase (EC 2.7.2.4)
Operon lysW
  Element: ATTGCCGTAGAGGTG... at -289 (score 128)
  lysW (VIBHAR_01828): Predicted lysine transporter, NhaC family
